Phosphatidylethanolamine biosynthesis in Pseudomonas aeruginosa (strain ATCC 15692 / DSM 22644 / CIP 104116 / JCM 14847 / LMG 12228 / 1C / PRS 101 / PAO1)

Class: Phospholipid metabolism

Sub-pathway: phosphatidylethanolamine from CDP-diacylglycerol
Step 2 of 2: Phosphatidylserine decarboxylase proenzyme, gene psd (PA4957), UniProt Q9HUK8, EC 4.1.1.65
  a 1,2-diacyl-sn-glycero-3-phospho-L-serine + H(+) = a 1,2-diacyl-sn-glycero-3-phosphoethanolamine + CO2 [RHEA:20828]
  Cofactors: pyruvate
  Location: Cell membrane; Peripheral membrane protein
  Evidence for the pathway: by sequence model
